A compound

Properties
Formula: C22H28N6O8S2
Exact mass: 568.1410
Mol weight: 568.63

Classification
Prodrugs [br08324.html]

The compound described above: Ceftizoxime alapivoxil
KEGG compound C21592

Cross-references
CAS: 135821-54-4
PubChem: 340125652
